Pathway figure: From Krebs to Clinic: Glutamine Metabolism to Cancer Therapy
Paper: From Krebs to Clinic: Glutamine Metabolism to Cancer Therapy. Brian J. Altman, et al. Nat Rev Cancer. ;16(10):619-634. PMC5484415, F4
Possible Homo sapiens genes, matched automatically to the figure's text: GLS, MT-TA, OGT, EIF2A, ATF4

Caption: GCN2, a serine-threonine kinase with a regulatory domain that is structurally similar to histidine-tRNA synthetase, is allosterically activated by uncharged tRNAs with amino acid deprivation (including glutamine deprivation) and in turn activates the integrated stress response (ISR) , , . Glutamine can suppress GCN2 activation through its contribution to amino acid pools by aminotransferases , –. To control endoplasmic reticulum (ER) homeostasis, glutamine supports protein folding and trafficking through its contribution to uridine diphosphate N-acetylglucosamine (UDP-GlcNAc) as part of the hexosamine biosynthesis pathway. Glutamine is the substrate for glutamine fructose-6-phosphate aminotransferase (GFAT), which is the key rate-limiting enzyme in the hexosamine pathway, and the downstream product UDP-GlcNAc is a substrate for O-linked glycosylation through O-linked β-N-acetylglucosamine transferase (OGT). Thus, glutamine deprivation can lead to improper protein folding and chaperoning and ER stress . A key output of both the ISR and of ER stress is activating transcription factor 4 (ATF4), which is induced via cap-independent translation downstream of eukaryotic translation initiation factor 2α (eIF2α) phosphorylation by GCN2 or other kinases . α-KG, α-ketoglutarate; GLS, kidney-type glutaminase; GLS2, liver-type glutaminase.
